Organism: Homo sapiens

Complexes listed under this subunit:
1. [this subunit] x4 [PDB; PDB:6mqk, PDB:6mq9]

Subunit: SEPTIN12